glycosaminoglycan degradation locus of Bacteroides cellulosilyticus (PUL0541)
============================================================

Experimentally studied polysaccharide utilization locus (dbCAN-PUL).
Substrate: glycosaminoglycan
Direction: degradation
Organism: Bacteroides cellulosilyticus
Genome: CP012801.1, 3093489-3107238
Loci: BcellWH2_02517-BcellWH2_02521
Evidence: RNA-Seq
PMID: 23976882
CAZyme families: PL8_2
Paper: Effects of diet on resource utilization by a model human gut microbiota containing Bacteroides cellulosilyticus WH2, a symbiont with an extensive glycobiome. 23976882, PLoS Biol. 2013;11(8):e1001637. doi: 10.1371/journal.pbio.1001637. Epub 2013 Aug 20.

The human gut microbiota is an important metabolic organ, yet little is known about how its individual species interact, establish dominant positions, and respond to changes in environmental factors such as diet. In this study, gnotobiotic mice were colonized with an artificial microbiota comprising 12 sequenced human gut bacterial species and fed oscillating diets of disparate composition. Rapid, reproducible, and reversible changes in the structure of this assemblage were observed. Time-series microbial RNA-Seq analyses revealed staggered functional responses to diet shifts throughout the assemblage that were heavily focused on carbohydrate and amino acid metabolism. High-resolution shotgun metaproteomics confirmed many of these responses at a protein level. One member, Bacteroides cellulosilyticus WH2, proved exceptionally fit regardless of diet. Its genome encoded more carbohydrate active enzymes than any previously sequenced member of the Bacteroidetes. Transcriptional profiling indicated that B. cellulosilyticus WH2 is an adaptive forager that tailors its versatile carbohydrate utilization strategy to available dietary polysaccharides, with a strong emphasis on plant-derived xylans abundant in dietary staples like cereal grains. Two highly expressed, diet-specific polysaccharide utilization loci (PULs) in B. cellulosilyticus WH2 were identified, one with characteristics of xylan utilization systems. Introduction of a B. cellulosilyticus WH2 library comprising >90,000 isogenic transposon mutants into gnotobiotic mice, along with the other artificial community members, confirmed that these loci represent critical diet-specific fitness determinants. Carbohydrates that trigger dramatic increases in expression of these two loci and many of the organism's 111 other predicted PULs were identified by RNA-Seq during in vitro growth on 31 distinct carbohydrate substrates, allowing us to better interpret in vivo RNA-Seq and proteomics data. These results offer insight into how gut microbes adapt to dietary perturbations at both a community level and from the perspective of a well-adapted symbiont with exceptional saccharolytic capabilities, and illustrate the value of artificial communities.

Genes in order:

BcellWH2_02517 (todS_12), 1-4080 (+): transcription factor, HTH_AraC,DBD-SUPERFAMILY + 0036286,DBD-SUPERFAMILY + 0035607
BcellWH2_02518 (atsA_10), 4226-5785 (+): Arylsulfatase precursor
BcellWH2_02519, 5955-9095 (+): transporter, TC 1.B.14.6.1
BcellWH2_02520, 9113-10717 (+): transporter, TC 8.A.46.1.3
BcellWH2_02521, 10847-13750 (+): CAZyme, PL8_2